Olfr332 (MGI:MGI:3030166)
GO-CAM causal activity model. Organism: Mus musculus.

Annotated activities:
- Or2av9 acts causally upstream of or within G protein-coupled receptor signaling pathway [PMID 14611657]
- Or2av9 acts causally upstream of or within sensory perception of smell [PMID 14611657]
- Or2av9 has olfactory receptor activity [PMID 14611657]
Other statements:
- Or2av9 (located in membrane) [PMID 14611657]